CCDC152 (Homo sapiens): relations recorded in Comparative Toxicogenomics Database
Pathway Commons computed the links between genes from records about chemicals. Many just mean that two genes share a chemical or a treatment in the cited papers.

CCDC152 has its expression controlled by NOG [PMID 27188386].
CCDC152 is affected by Lasiocarpine [PMID 32234424]; aflatoxin B1 [PMID 27153756]; all-trans-retinoic acid [PMID 21934132]; benzo[a]pyrene [PMID 27901495]; dorsomorphin [PMID 27188386]; doxorubicin [PMID 29803840]; formaldehyde [PMID 23649840]; methotrexate [PMID 24449571]; methylmercury chloride [PMID 28001369]; naphthoquinone [PMID 23811387]; ozone [PMID 35430440]; paracetamol [PMID 29067470]; phenylmercury acetate [PMID 27188386]; sodium arsenite [PMID 28595984, 37682722]; triclosan [PMID 30510588]; valproic acid [PMID 27188386].